Increased, valve movement leads to Depletion, energy reserves
Key event relationship 1173, AOP-Wiki
Upstream event: Increased, valve movement
Downstream event: Depletion, energy reserves

Part of:
- 5-hydroxytryptamine transporter (5-HTT; SERT) inhibition leading to population decline (AOP 97)